MNXR95239: Blood group intracellular transport

Reaction: Type IIIAb (MNXM9197) [side 1] = Type IIIAb (MNXM9197) [side 2]
Mass and charge balanced. Transport between compartments.

The same reaction in each source database:
- BiGG ACGALFUCGALACGALFUCGALACGLCGAL14ACGLCGALGLUSIDEte (Blood group intracellular transport): Type IIIAb [cytosol] = Type IIIAb [extracellular]
- BiGG ACGALFUCGALACGALFUCGALACGLCGAL14ACGLCGALGLUSIDEtg (Blood group intracellular transport): Type IIIAb [cytosol] = Type IIIAb [Golgi]
- BiGG EX_acgalfucgalacgalfucgalacglcgal14acglcgalgluside_hs_e (Type IIIAb exchange): Type IIIAb [model boundary] = Type IIIAb [extracellular]
